Causal activity model. Organism: Mus musculus.

1. retinyl-palmitate esterase activity, enabled by Pnpla2 [direct assay: PMID 25732851]
   input: water
   occurs in: cytosol (part of hepatic stellate cell) [PMID 25732851]
   part of: retinoid metabolic process [PMID 25732851]
   primary output: all-trans-retinol

2. molecular function not specified
   part of: transport (part of retinoid metabolic process; starts from cytosol (part of hepatic stellate cell); ends in extracellular region)
   primary input: all-trans-retinol
   is causally upstream of step 3 (Rbp4 molecular carrier activity)

3. molecular carrier activity, enabled by Rbp4 [mutant phenotype: PMID 12484775]
   input: all-trans-retinol [PMID 25732851]
   occurs in: extracellular region [PMID 25732851]
   part of: transport (part of retinoid metabolic process; starts from cytosol (part of hepatic stellate cell); ends in extracellular region) [PMID 12484775]
   provides input for step 4 (Ttr molecular sequestering activity)

4. molecular sequestering activity, enabled by Ttr [mutant phenotype: PMID 11036082]
   occurs in: extracellular region [PMID 11036082]
   part of: retinoid metabolic process [PMID 11036082]; biological regulation [PMID 11036082]

5. retinoid metabolic process
   is constitutively upstream of phototransduction, visible light [mutant phenotype: PMID 12484775]

6. biological regulation
   negatively regulates (-) glomerular filtration [mutant phenotype: PMID 11036082]

Gene products: Pnpla2, Rbp4, Ttr

Model: Retinoid Metabolic Process 2 (Mouse)